TRNA-queuosine biosynthesis in Listeria monocytogenes serotype 4b (strain CLIP80459)

Class: tRNA modification

Member: S-adenosylmethionine:tRNA ribosyltransferase-isomerase, gene queA (Lm4b_01541), UniProt C1KVH8, EC 2.4.99.17
  7-aminomethyl-7-carbaguanosine(34) in tRNA + S-adenosyl-L-methionine = epoxyqueuosine(34) in tRNA + adenine + L-methionine + 2 H(+) [RHEA:32155]
  Location: Cytoplasm
  Evidence for the pathway: by sequence model
Member: Queuine tRNA-ribosyltransferase, gene tgt (Lm4b_01540), UniProt C1KVH7, EC 2.4.2.29
  7-aminomethyl-7-carbaguanine + guanosine(34) in tRNA = 7-aminomethyl-7-carbaguanosine(34) in tRNA + guanine [RHEA:24104]
  Cofactors: Zn(2+)
  Function: Catalyzes the base-exchange of a guanine (G) residue with the queuine precursor 7-aminomethyl-7-deazaguanine (PreQ1) at position 34 (anticodon wobble position) in tRNAs with GU(N) anticodons (tRNA-Asp, -Asn, -His and -Tyr). Catalysis occurs through a double-displacement mechanism. The nucleophile active site attacks the C1' of nucleotide 34 to detach the guanine base from the RNA, forming a covalent enzyme-RNA intermediate. The proton acceptor active site deprotonates the incoming PreQ1, allowing a nucleophilic attack on the C1' of the ribose to form the product. After dissociation, two additional enzymatic reactions on the tRNA convert PreQ1 to queuine (Q), resulting in the hypermodified nucleoside queuosine (7-(((4,5-cis-dihydroxy-2-cyclopenten-1-yl)amino)methyl)-7-deazaguanosine).
  Evidence for the pathway: by sequence model
